Nongenomic and genomic estrogen signaling pathways
The G protein-coupled estrogen receptor GPER in health and disease. Eric R. Prossnitz, et al. Nat Rev Endocrinol. ;7(12):715-726. PMC3474542, F2

Nongenomic and genomic estrogen signaling pathways. Endogenous estrogens including 17β-estradiol (E2) are nonselective activators of the three known estrogen receptors (ERs), ERα, ERβ and GPER. E2 activates nuclear ERs, inducing receptor dimerization, and binding of receptor dimers to the promoters of target genes. Alternatively, activated ERs modulate the function of other classes of transcription factors (TF) through protein–protein interactions. Subpopulations of ERs at the plasma membrane (mER) activated by E2 interact with adaptor proteins (adaptor) and signaling molecules such as c-Src, which mediates rapid signaling via PI3K/Akt and MAPK pathways. E2, or selective agonists such as G-1, or SERDs such as fulvestrant, or SERMs such as tamoxifen, also activate GPER, which is predominantly localized intracellularly. GPER activation stimulates cAMP production, calcium mobilization and c-Src, which activates matrix metalloproteinases (MMP). MMPs cleave pro-heparin-binding-epidermal growth factor (HB-EGF), releasing free HB-EGF that transactivates EGF receptors (EGFR). EGFR in turn activates MAPK and PI3K/Akt pathway, which can induce rapid (nongenomic) effects (X), or genomic effects regulating gene transcription. E2-mediated transcriptional regulation may involve phosphorylation (P) of ER or other TFs that may directly interact with ER, or bind independently of ER within the promoters of target genes.

Possible Homo sapiens genes, matched automatically to the figure's text: TAM, EGFR, HBEGF, TF
